a-Ketoglutaric acid disodium salt hydrate (cpd30700) in ModelSEED biochemistry

Synonyms: alpha ketoglutaric acid disodium salt hydrate

Formed in:
- a-Ketoglutaric acid disodium salt hydrate [inside] <=> a-Ketoglutaric acid disodium salt hydrate [outside] (rxn39232)